methionine racemase
EC 5.1.1.2
Class: Isomerases > Racemases and epimerases > Acting on amino acids and derivatives
Systematic name: methionine racemase

Reaction:
* L-methionine = D-methionine

Reactions in KEGG:
* L-Methionine <=> D-Methionine (R00655)

Substrates:
* L-methionine

Products:
* D-methionine

Pathways:
* D-Amino acid metabolism (map00470)
* Metabolic pathways (map01100)

Comment:
* A pyridoxal-phosphate protein.

History:
* EC 5.1.1.2 created 1961

References:
* Kallio RE and Larson AD. Methionine degradation by a species of Pseudomonas. In: McElroy WD, Glass HB (eds). A Symposium on Amino Acid Metabolism. Baltimore: Johns Hopkins Press; 1955. p. 616-634.
